diethylene glycol dibenzoate
Sparus aurata, Comparative Toxicogenomics Database, MeSH C542008

Diethylene glycol dibenzoate results in increased expression of mRNA:
- CNR1, CPT1AB, NPY, NR1H3, SREBF1 (PMID 28843100)

Diethylene glycol dibenzoate results in decreased expression of mRNA:
- FADS2, SCD (PMID 28843100)

Effects on cell and tissue processes:
- diethylene glycol dibenzoate affects triglyceride metabolic process, in Plasma (PMID 28843100)
- [diethylene glycol dibenzoate affects triglyceride metabolic process] which results in decreased abundance of Triglycerides, in Plasma (PMID 28843100)
